(R)-amidase
Rhea reaction RHEA:26546

Enzyme classification: EC 3.5.1.100, (R)-amidase
Equation: beta-alaninamide + H2O = beta-alanine + NH4(+)
Left side:
- beta-alaninamide [β-alaninium amide]: CHEBI:58918; formula C3H9N2O, charge 1; SMILES NC(=O)CC[NH3+]
- H2O [water]: CHEBI:15377; formula H2O, charge 0; SMILES O
Right side:
- beta-alanine [β-alanine zwitterion]: CHEBI:57966; formula C3H7NO2, charge 0; SMILES [NH3+]CCC(=O)[O-]
- NH4(+) [ammonium]: CHEBI:28938; formula H4N, charge 1; SMILES [NH4+]
Reaction SMILES (left to right): NC(=O)CC[NH3+].[H]O[H]>>[NH3+]CCC(=O)[O-].[H][N+]([H])([H])[H]
Status: approved, chemically balanced.
Cross-references: KEGG R09648; MetaCyc RXN-10760

Enzymes curated in Swiss-Prot (1 proteins, 1 organisms):
- Pseudomonas sp: ramA, (R)-stereoselective amidase (Q75SP7; experimental; PMID:15066183)

Literature: PMID:15066183
